5-(4-(2-(2-ethyl-4-methyl-6-oxo-1,6-dihydro-1-pyrimidinyl)ethoxy)phenylmethyl)thiazolidine-2,4-dione
Homo sapiens, Comparative Toxicogenomics Database, MeSH C471831

5-(4-(2-(2-ethyl-4-methyl-6-oxo-1,6-dihydro-1-pyrimidinyl)ethoxy)phenylmethyl)thiazolidine-2,4-dione results in increased activity of protein alternative form:
- PPARG (PMID 23563205)
